Reaction: diphosphate (MNXM11) + di-trans,poly-cis-nonaprenyl diphosphate (MNXM1371158) = di-trans,poly-cis-octaprenyl diphosphate (MNXM1371162) + isopentenyl diphosphate (MNXM83)
Mass and charge balanced.
Compounds:
- diphosphate (MNXM11; chebi:33019), HO7P2, charge -3, SMILES [H]OP(=O)([O-])OP(=O)([O-])[O-]
- di-trans,poly-cis-nonaprenyl diphosphate (MNXM1371158; metacycM:CPD-9453), C45H73O7P2, charge -3, SMILES CC(C)=CCC/C(C)=C/CC/C(C)=C/CC/C(C)=C\CC/C(C)=C\CC/C(C)=C\CC/C(C)=C\CC/C(C)=C\CC/C(C)=C\COP(=O)([O-])OP(=O)([O-])[O-]
- di-trans,poly-cis-octaprenyl diphosphate (MNXM1371162; metacycM:CPD-9454), C40H65O7P2, charge -3, SMILES CC(C)=CCC/C(C)=C/CC/C(C)=C/CC/C(C)=C\CC/C(C)=C\CC/C(C)=C\CC/C(C)=C\CC/C(C)=C\COP(=O)([O-])OP(=O)([O-])[O-]
- isopentenyl diphosphate (MNXM83; chebi:128769), C5H9O7P2, charge -3, SMILES C=C(C)CCOP(=O)([O-])OP(=O)([O-])[O-]

The same reaction in each source database:
- ModelSEED: Isopentenyldiphosphate + ditrans,pentacis-Octaprenyl diphosphate = PPi + H+ + ditrans,hexacis-Nonaprenyl diphosphate

Names: ditrans,pentacis-octaprenyl-diphosphate:isopentenyl-diphosphate octaprenylcistransferase; R08752; ditrans,pentacis-octaprenyl-diphosphate:isopentenyl-diphosphate; ditrans,pentacis-octaprenyl-diphosphate:isopentenyl-diphosphateoctaprenylcistransferase; rxn1018_p; ditrans,polycis-undecaprenyl-diphosphate synthase [(2E,6E)-farnesyl-diphosphate specific]
EC numbers: 2.5.1.-; 2.5.1.31 (ditrans,polycis-undecaprenyl-diphosphate synthase [(2E,6E)-farnesyl-diphosphate specific])
Source identifiers: ModelSEED rxn14011, ModelSEED rxn32808
MetaNetX MNXR196177
